anteiso-branched-chain fatty acid biosynthesis

Organisms with evidence: Saccharomyces cerevisiae, Methanothermobacter thermautotrophicus, Escherichia coli str. K-12 substr. MG1655, Pseudomonas aeruginosa, Methanococcus aeolicus, Homo sapiens, Bacillus subtilis
Source: MetaCyc
The source copy stores no step order; order and directions below are inferred from shared metabolites.

Steps:
1. L-isoleucine + 2-oxoglutarate <=> L-glutamate + (S)-3-methyl-2-oxopentanoate (EC 2.6.1.42; BRANCHED-CHAINAMINOTRANSFERILEU-RXN)
   enzyme: L-isoleucine:2-oxoglutarate aminotransferase [Saccharomyces cerevisiae], encoded by BAT1 (YHR208W)
   enzyme: branched-chain-amino-acid aminotransferase [Methanothermobacter thermautotrophicus], encoded by ilvE (MTH_1430); cofactors: pyridoxal 5'-phosphate
   enzyme: isoleucine transaminase [Escherichia coli], encoded by ilvE (b3770); cofactors: pyridoxal 5'-phosphate; located in cytosol
   enzyme: L-isoleucine:2-oxoglutarate aminotransferase [Pseudomonas aeruginosa], encoded by ilvE (PA5013); cofactors: pyridoxal 5'-phosphate
   enzyme: L-isoleucine:2-oxoglutarate aminotransferase [Methanococcus aeolicus], encoded by ilvE (A6UWA0)
2. (S)-3-methyl-2-oxopentanoate + NAD+ + coenzyme A <=> 2-methylbutanoyl-CoA + NADH + CO2 (EC 1.2.1.25; 2KETO-3METHYLVALERATE-RXN)
   enzyme: 3-methyl-2-oxopentanoate dehydrogenase [Homo sapiens], encoded by BCKDHB (P21953) + BCKDHA (P12694) + DBT (P11182) + DLD (P09622)
   enzyme: 2-keto-3-methyl-valerate dehydrogenase [Bacillus subtilis], encoded by bfmBAB (BSU24040) + bfmBAA (BSU24050) + bfmBB (BSU24030) + pdhD (BSU14610)
3. 2-methylbutanoyl-CoA + a malonyl-[acp] + H+ => a (4S)-4-methyl-3-oxohhexanoyl-[acp] + coenzyme A + CO2 (EC 2.3.1.300; RXN-21612)
   enzyme: 4-methyl-3-oxohexanoyl-[acp] synthase, gene not recorded
4. a (4S)-4-methyl-3-oxohhexanoyl-[acp] + NADPH + H+ => a (4S,3R)-3-hydroxy-4-methylhexanoyl-[acp] + NADP+ (EC 1.1.1.100; RXN-21614)
   enzyme: 3-oxoacyl-[acyl-carrier-protein] reductase, gene not recorded
5. a (4S,3R)-3-hydroxy-4-methylhexanoyl-[acp] => a (2E,4S)-4-methylhex-2-enoyl-[acp] + H2O (EC 4.2.1.59; RXN-21615)
   enzyme: beta-hydroxyacyl-[acyl carrier protein] dehydratase, gene not recorded
6. a (2E,4S)-4-methylhex-2-enoyl-[acp] + NADH + H+ => a (4S)-4-methylhexanoyl-[acp] + NAD+ (EC 1.3.1.9; RXN-21616)
   enzyme: enoyl-acyl carrier protein reductase (enoyl-[acyl carrier protein] reductase I), gene not recorded
7. a (2E,4S)-4-methylhex-2-enoyl-[acp] + NADPH + H+ => a (4S)-4-methylhexanoyl-[acp] + NADP+ (EC 1.3.1.104, 1.3.1.10, 1.3.1.39; RXN-21639)
   enzyme: enoyl-acyl carrier protein reductase III (enoyl-[acyl carrier protein] reductase III), gene not recorded
   follows step 5
8. a (4S)-4-methylhexanoyl-[acp] + a malonyl-[acp] + H+ => a (6S)-6-methyl-3-oxooctanoyl-[acp] + CO2 + a soluble [acyl-carrier protein] (EC 2.3.1.179; RXN-21617)
   enzyme: beta-ketoacyl-acyl carrier protein synthase II (involved in pimelate synthesis), gene not recorded
   follows step 6
9. a (6S)-6-methyl-3-oxooctanoyl-[acp] + NADPH + H+ => a (3R,6S)-3-hydroxy-6-methyloctanoyl-[acp] + NADP+ (EC 1.1.1.100; RXN-21618)
   enzyme: 3-oxoacyl-[acyl-carrier-protein] reductase, gene not recorded
10. a (3R,6S)-3-hydroxy-6-methyloctanoyl-[acp] => a (2E,6S)-6-methyloct-2-enoyl-[acp] + H2O (EC 4.2.1.59; RXN-21619)
   enzyme: beta-hydroxyacyl-[acyl carrier protein] dehydratase, gene not recorded
11. a (2E,6S)-6-methyloct-2-enoyl-[acp] + NADH + H+ => a (6S)-6-methyloctanoyl-[acp] + NAD+ (EC 1.3.1.9; RXN-21620)
   enzyme: enoyl-acyl carrier protein reductase (enoyl-[acyl carrier protein] reductase I), gene not recorded
12. a (2E,6S)-6-methyloct-2-enoyl-[acp] + NADPH + H+ => a (6S)-6-methyloctanoyl-[acp] + NADP+ (EC 1.3.1.104, 1.3.1.10; RXN-21640)
   enzyme: enoyl-acyl carrier protein reductase III (enoyl-[acyl carrier protein] reductase III), gene not recorded
   follows step 10
13. a (6S)-6-methyloctanoyl-[acp] + a malonyl-[acp] + H+ => an (8S)-8-methyl-3-oxodecanoyl-[acp] + CO2 + a soluble [acyl-carrier protein] (EC 2.3.1.179; RXN-21621)
   enzyme: beta-ketoacyl-acyl carrier protein synthase II (involved in pimelate synthesis), gene not recorded
   follows step 11
14. an (8S)-8-methyl-3-oxodecanoyl-[acp] + NADPH + H+ => a (3R,8S)-3-hydroxy-8-methyldecanoyl-[acp] + NADP+ (EC 1.1.1.100; RXN-21622)
   enzyme: 3-oxoacyl-[acyl-carrier-protein] reductase, gene not recorded
15. a (3R,8S)-3-hydroxy-8-methyldecanoyl-[acp] => a (2E,8S)-8-methyldec-2-enoyl-[acp] + H2O (EC 4.2.1.59; RXN-21623)
   enzyme: beta-hydroxyacyl-[acyl carrier protein] dehydratase, gene not recorded
16. a (2E,8S)-8-methyldec-2-enoyl-[acp] + NADH + H+ => an (8S)-8-methyldecanoyl-[acyl-carrier protein] + NAD+ (EC 1.3.1.9; RXN-21624)
   enzyme: enoyl-acyl carrier protein reductase (enoyl-[acyl carrier protein] reductase I), gene not recorded
17. a (2E,8S)-8-methyldec-2-enoyl-[acp] + NADPH + H+ => an (8S)-8-methyldecanoyl-[acyl-carrier protein] + NADP+ (EC 1.3.1.104, 1.3.1.10; RXN-21641)
   enzyme: enoyl-acyl carrier protein reductase III (enoyl-[acyl carrier protein] reductase III), gene not recorded
   follows step 15
18. an (8S)-8-methyldecanoyl-[acyl-carrier protein] + a malonyl-[acp] + H+ => a (10S)-10-methyl-3-oxododecanoyl-[acp] + CO2 + a soluble [acyl-carrier protein] (EC 2.3.1.179; RXN-21625)
   enzyme: beta-ketoacyl-acyl carrier protein synthase II (involved in pimelate synthesis), gene not recorded
   follows step 16
19. a (10S)-10-methyl-3-oxododecanoyl-[acp] + NADPH + H+ => a (3R,10S)-3-hydroxy-10-methyldodecanoyl-[acp] + NADP+ (EC 1.1.1.100; RXN-21626)
   enzyme: 3-oxoacyl-[acyl-carrier-protein] reductase, gene not recorded
20. a (3R,10S)-3-hydroxy-10-methyldodecanoyl-[acp] => a (2E,10S)-10-methyldodec-2-enoyl-[acp] + H2O (EC 4.2.1.59; RXN-21627)
   enzyme: beta-hydroxyacyl-[acyl carrier protein] dehydratase, gene not recorded
21. a (2E,10S)-10-methyldodec-2-enoyl-[acp] + NADH + H+ => a (10S)-10-methyldodecanoyl-[acp] + NAD+ (EC 1.3.1.9; RXN-21628)
   enzyme: enoyl-acyl carrier protein reductase (enoyl-[acyl carrier protein] reductase I), gene not recorded
22. a (2E,10S)-10-methyldodec-2-enoyl-[acp] + NADPH + H+ => a (10S)-10-methyldodecanoyl-[acp] + NADP+ (EC 1.3.1.104, 1.3.1.10; RXN-21642)
   enzyme: enoyl-acyl carrier protein reductase III (enoyl-[acyl carrier protein] reductase III), gene not recorded
   follows step 20
23. a (10S)-10-methyldodecanoyl-[acp] + a malonyl-[acp] + H+ => a (12S)-12-methyl-3-oxotetradecanoyl-[acp] + CO2 + a soluble [acyl-carrier protein] (EC 2.3.1.179; RXN-21629)
   enzyme: beta-ketoacyl-acyl carrier protein synthase II (involved in pimelate synthesis), gene not recorded
   follows step 21
24. a (12S)-12-methyl-3-oxotetradecanoyl-[acp] + NADPH + H+ => a (3R,12S)-3-hydroxy-12-methyltetradecanoyl-[acp] + NADP+ (EC 1.1.1.100; RXN-21631)
   enzyme: 3-oxoacyl-[acyl-carrier-protein] reductase, gene not recorded
25. a (3R,12S)-3-hydroxy-12-methyltetradecanoyl-[acp] => a (2E,12S)-12-methyltetradec-2-enoyl-[acp] + H2O (EC 4.2.1.59; RXN-21632)
   enzyme: beta-hydroxyacyl-[acyl carrier protein] dehydratase, gene not recorded
26. a (2E,12S)-12-methyltetradec-2-enoyl-[acp] + NADH + H+ => a (12S)-12-methyltetradecanoyl-[acp] + NAD+ (EC 1.3.1.9; RXN-21633)
   enzyme: enoyl-acyl carrier protein reductase (enoyl-[acyl carrier protein] reductase I), gene not recorded
27. a (2E,12S)-12-methyltetradec-2-enoyl-[acp] + NADPH + H+ => a (12S)-12-methyltetradecanoyl-[acp] + NADP+ (EC 1.3.1.104, 1.3.1.10, 1.3.1.39; RXN-21643)
   enzyme: enoyl-acyl carrier protein reductase III (enoyl-[acyl carrier protein] reductase III), gene not recorded
   follows step 25
28. a (12S)-12-methyltetradecanoyl-[acp] + a malonyl-[acp] + H+ => a (14S)-14-methyl-3-oxohexadecanoyl-[acp] + CO2 + a soluble [acyl-carrier protein] (EC 2.3.1.179; RXN-21634)
   enzyme: beta-ketoacyl-acyl carrier protein synthase II (involved in pimelate synthesis), gene not recorded
   follows step 26
29. a (14S)-14-methyl-3-oxohexadecanoyl-[acp] + NADPH + H+ => a (3R,14S)-3-hydroxy-14-methylhexadecanoyl-[acp] + NADP+ (EC 1.1.1.100; RXN-21635)
   enzyme: 3-oxoacyl-[acyl-carrier-protein] reductase, gene not recorded
30. a (3R,14S)-3-hydroxy-14-methylhexadecanoyl-[acp] => a (2E,14S)-14-methylhexadec-2-enoyl-[acp] + H2O (EC 4.2.1.59; RXN-21636)
   enzyme: beta-hydroxyacyl-[acyl carrier protein] dehydratase, gene not recorded
31. a (2E,14S)-14-methylhexadec-2-enoyl-[acp] + NADH + H+ => a (14S)-14-methylhexadecanoyl-[acp] + NAD+ (EC 1.3.1.9; RXN-21637)
   enzyme: enoyl-acyl carrier protein reductase (enoyl-[acyl carrier protein] reductase I), gene not recorded
32. a (2E,14S)-14-methylhexadec-2-enoyl-[acp] + NADPH + H+ => a (14S)-14-methylhexadecanoyl-[acp] + NADP+ (EC 1.3.1.104, 1.3.1.10; RXN-21644)
   enzyme: enoyl-acyl carrier protein reductase III (enoyl-[acyl carrier protein] reductase III), gene not recorded
   follows step 30
33. a (14S)-14-methylhexadecanoyl-[acp] + H2O => (14S)-14-methylhexadecanoate + a soluble [acyl-carrier protein] + H+ (EC 3.1.2.14; RXN-21638)
   no enzyme is linked to this step in the database
   follows step 31
34. a (12S)-12-methyltetradecanoyl-[acp] + H2O => (12S)-12-methyltetradecanoate + a soluble [acyl-carrier protein] + H+ (EC 3.1.2.14; RXN-21716)
   no enzyme is linked to this step in the database
   follows step 26, 27

Genes (10): BAT1, ilvE, BCKDHB, BCKDHA, DBT, DLD, bfmBAB, bfmBAA, bfmBB, pdhD

Identifier: PWY-8173
Pathway class: Branched Fatty Acid Biosynthesis
Expected taxonomic range: Bacteria
Key reactions: (S)-3-methyl-2-oxopentanoate dehydrogenase (acylating)
